7-methylguanine
Rattus norvegicus, Comparative Toxicogenomics Database, MeSH C008450

Effects on cell and tissue processes:
- [paclobutrazol affects guanine metabolic process] which results in decreased abundance of 7-methylguanine, in Urine (PMID 35298131)
